atp6v0a1a (ZFIN:ZDB-GENE-030131-3027)
GO-CAM causal activity model. Organism: Danio rerio.

Annotated activities:
- atp6v0a1a acts causally upstream of or within phagolysosome assembly [PMID 18510934]
- atp6v0a1a acts causally upstream of or within autophagosome maturation [PMID 18510934]
- atp6v0a1a acts causally upstream of or within neural crest cell migration [PMID 24802872]